Arg2: innate immunity interactions
Curated in InnateDB. Organism: Mus musculus.

- Arg2 physically associates with Serpinh1 (physical association; Arg2 DNA). fluorescence microscopy, lung, PMID 12679322
- Foxp1 physically associates with Arg2 promoter (physical association; Arg2 DNA). chromatin immunoprecipitation assay, epithelial cell, lung, PMID 22675208
- Foxp4 physically associates with Arg2 promoter (physical association; Arg2 DNA). chromatin immunoprecipitation assay, epithelial cell, lung, PMID 22675208